1,4-dihydroxy-2-naphthoate biosynthesis in Escherichia coli O9:H4 (strain HS)

Class: Quinol/quinone metabolism

Sub-pathway: 1,4-dihydroxy-2-naphthoate from chorismate
Step 2 of 7: 2-succinyl-5-enolpyruvyl-6-hydroxy-3-cyclohexene-1-carboxylate synthase, gene menD (EcHS_A2410), UniProt A8A2D2, EC 2.2.1.9
  isochorismate + 2-oxoglutarate + H(+) = 5-enolpyruvoyl-6-hydroxy-2-succinyl-cyclohex-3-ene-1-carboxylate + CO2 [RHEA:25593]
  Cofactors: Mg(2+), Mn(2+), thiamine diphosphate
  Evidence for the pathway: by sequence model
Step 3 of 7: 2-succinyl-6-hydroxy-2,4-cyclohexadiene-1-carboxylate synthase, gene menH (EcHS_A2409), UniProt A8A2D1, EC 4.2.99.20
  5-enolpyruvoyl-6-hydroxy-2-succinyl-cyclohex-3-ene-1-carboxylate = (1R,6R)-6-hydroxy-2-succinyl-cyclohexa-2,4-diene-1-carboxylate + pyruvate [RHEA:25597]
  Evidence for the pathway: by sequence model
Step 4 of 7: o-succinylbenzoate synthase, gene menC (EcHS_A2407), UniProt A8A2C9, EC 4.2.1.113
  (1R,6R)-6-hydroxy-2-succinyl-cyclohexa-2,4-diene-1-carboxylate = 2-succinylbenzoate + H2O [RHEA:10196]
  Cofactors: a divalent metal cation
  Function: Converts 2-succinyl-6-hydroxy-2,4-cyclohexadiene-1-carboxylate (SHCHC) to 2-succinylbenzoate (OSB).
  Evidence for the pathway: by sequence model
